Organism: Mus musculus

Ligands in cell-cell communication lists:
- Il15 (Interleukin-15): listed by CellChatDB v2, LIANA mouse consensus; IL2 signalling; secreted signaling; KEGG: mmu04060

Receptor: Il15ra+Il2rb+Il2rg